Complex: MBP transcription complex
Organism: Saccharomyces cerevisiae S288C
Complex Portal accession: CPX-950
Also called: MBF transcription factor complex; MCB binding factor; Mlu1 cell cycle box binding factor.

Heteromeric transcription factor, composed of a regulatory subunit (Swi6) and a DNA-binding protein (Mbp1), that activates gene expression during the G1/S transition of the cell cycle. Binds to a sequence motif called the MCB element (MluI cell cycle box, ACGCGTNA) which acts as a late Gl-specific UAS element in genes predominantly involved in DNA replication and repair .

Gene Ontology: MBF transcription complex (GO:0030907); regulation of transcription, DNA-templated (GO:0006355); G1/S transition of mitotic cell cycle (GO:0000082); DNA-binding transcription factor activity (GO:0003700)

Components:
- SWI6 (Regulatory protein SWI6, UniProt P09959)
- MBP1 (Transcription factor MBP1, UniProt P39678)

Evidence: physical interaction evidence used in manual assertion (ECO:0000353); intact:EBI-1268092
References: PMID 7917338